MOSC domain-containing protein 2, mitochondrial (gene MOSC2, UniProt Q969Z3, HMDBP08890, locus 1q41)

Organism: Homo sapiens
Type: enzyme
EC: 1.7.-.-
Location: Peripheral membrane protein; Mitochondrion outer membrane
General function: Involved in catalytic activity
Specific function: Catalytic component of the benzamidoxime prodrug- converting complex, a complex required to reduce N-hydroxylated structures, such as benzamidoxime prodrug. Benzamidoxime is an amidine prodrug produced by N-hydroxylation which is used to enhance bioavailability and increase intestinal absorption. It is then reduced into benzamidine, its active amidine, by the benzamidoxime prodrug-converting complex
Domains: MOSC (PF03473), MOSC_N (PF03476)

Associated metabolites:
NADH; Molybdenum

Gene Ontology:
Function: pyridoxal phosphate binding; molybdenum ion binding; ion binding; cofactor binding; transition metal ion binding; catalytic activity; binding; metal ion binding; cation binding

References:
PMID 14702039, PMID 15489334, PMID 16710414, PMID 11230166, PMID 17974005, PMID 16973608